OLFM1 (olfactomedin 1)
Signalling relations curated in SPIKE. Organism: Homo sapiens.

Interacts with: DISC1 (Y2H) [PMID 17043677, 17145710]